Organism: Saccharophagus degradans (strain 2-40 / ATCC 43961 / DSM 17024)

Sub-pathway: S-adenosyl-L-methionine from L-methionine
Step 1 of 1: S-adenosylmethionine synthase, gene metK (Sde_0470), UniProt Q21NJ5, EC 2.5.1.6
  L-methionine + ATP + H2O = S-adenosyl-L-methionine + phosphate + diphosphate [RHEA:21080]
  Cofactors: Mg(2+), K(+)
  Location: Cytoplasm
  Evidence for the pathway: by sequence model

Pathway: S-adenosyl-L-methionine biosynthesis (amino-acid biosynthesis) in Saccharophagus degradans (strain 2-40 / ATCC 43961 / DSM 17024).
